Type: protein
Organism: Homo sapiens

Targets:
1. [this protein] up-regulates the activity of CDC42 as a guanine nucleotide exchange factor. PMID 29187380
2. [this protein] up-regulates the activity of RAC1 as a guanine nucleotide exchange factor. PMID 29187380

Regulator: DOCK7
Identifier: Q96N67
Protein name: Dedicator of cytokinesis protein 7